GABRA2: pathway-derived functional interactions
Reactome functional interaction network. Organism: Homo sapiens.

GABRA2 is functionally linked, without direction, to [same complex, same reaction] GABARAP.
GABRA2 is functionally linked, without direction, to [same complex, shared input] GPHN, NPTN, UBQLN1.
GABRA2 is functionally linked, without direction, to [same complex] ARHGEF9, GABRA3, GABRA4, GABRA5, GABRB1, GABRB2, GABRB3, GABRG2, GABRG3, GABRQ.